Left side:
- H2O2 [hydrogen peroxide] (outside): CHEBI:16240; formula H2O2, charge 0; SMILES OO
Right side:
- H2O2 [hydrogen peroxide] (inside): CHEBI:16240; formula H2O2, charge 0; SMILES OO
Reaction SMILES (left to right): [H]OO[H]>>[H]OO[H]
Status: approved, transport across a membrane, chemically balanced.

Enzymes curated in Swiss-Prot (26 proteins, 12 organisms):
- Botrytis cinerea (strain B05.10) (Noble rot fungus) (Botryotinia fuckeliana): AQP8, Aquaporin-8 (A0A384JP03; experimental; PMID:26527167)
- Homo sapiens (Human): AQP9, Aquaporin-9 (O43315; curator inference; PMID:26837049); AQP8, Aquaporin-8 (O94778; experimental; PMID:23541115, PMID:26972385, PMID:29732408, PMID:30579780); AQP1, Aquaporin-1 (P29972; curator inference; PMID:33028705); AQP11, Aquaporin-11 (Q8NBQ7; experimental; PMID:31546170); AQP3, Aquaporin-3 (Q92482; curator inference; PMID:20724658)
- Laccaria bicolor (Bicoloured deceiver) (Laccaria laccata var. bicolor): AQP1, Aquaporin-1 (I1Z8E5; experimental; PMID:25857333)
- Mus musculus (Mouse): Aqp8, Aquaporin-8 (P56404; experimental; PMID:27256569); Aqp1, Aquaporin-1 (Q02013; by similarity); Aqp11, Aquaporin-11 (Q8BHH1; by similarity); Aqp3, Aquaporin-3 (Q8R2N1; by similarity); Aqp9, Aquaporin-9 (Q9JJJ3; curator inference; PMID:26837049)
- Rattus norvegicus (Rat): Aqp1, Aquaporin-1 (P29975; by similarity); Aqp3, Aquaporin-3 (P47862; by similarity); Aqp8, Aquaporin-8 (P56405; experimental; PMID:31372390, PMID:33892285); Aqp9, Aquaporin-9 (P56627; by similarity); Aqp11, Aquaporin-11 (Q8CHM1; by similarity)
- Bos taurus (Bovine): AQP1, Aquaporin-1 (P47865; by similarity); AQP3, Aquaporin-3 (Q08DE6; by similarity)
- Canis lupus familiaris (Dog) (Canis familiaris): AQP1, Aquaporin-1 (Q9N2J4; by similarity)
- Equus caballus (Horse): AQP11, Aquaporin-11 (F6S3G9; by similarity)
- Notomys alexis (Spinifex hopping mouse): AQP8, Aquaporin-8 (Q5I4F8; by similarity)
- Ovis aries (Sheep): AQP1, Aquaporin-1 (P56401; by similarity)
- Pongo abelii (Sumatran orangutan) (Pongo pygmaeus abelii): AQP1, Aquaporin-1 (Q5R819; by similarity)
- Sus scrofa (Pig): AQP3, Aquaporin-3 (A9Y006; by similarity); AQP1, Aquaporin-1 (Q6PQZ1; by similarity)

Literature: PMID:27256569, PMID:25857333, PMID:20724658, PMID:23541115

These participants make up RHEA:74375: H2O2(out) = H2O2(in)
Cross-references: Reactome R-HSA-3779381.3; Reactome R-HSA-6789077.2; MetaCyc TRANS-RXN-284; MetaCyc TRANS-RXN0-572
